macrocin O-methyltransferase
Rhea reaction RHEA:17269

Enzyme classification: EC 2.1.1.101, macrocin O-methyltransferase
Equation: macrocin + S-adenosyl-L-methionine = tylosin + S-adenosyl-L-homocysteine + H(+)
Left side:
- macrocin [macrocin(1+)]: CHEBI:76820; formula C45H76NO17, charge 1; SMILES CC[C@H]1OC(=O)C[C@@H](O)[C@H](C)[C@@H](O[C@@H]2O[C@H](C)[C@@H](O[C@H]3C[C@@](C)(O)[C@@H](O)[C@H](C)O3)[C@H]([NH+](C)C)[C@H]2O)[C@@H](CC=O)C[C@@H](C)C(=O)/C=C/C(C)=C/[C@@H]1CO[C@@H]1O[C@H](C)[C@@H](O)[C@@H](O)[C@H]1OC
- S-adenosyl-L-methionine [S-adenosyl-L-methionine zwitterion]: CHEBI:59789; formula C15H23N6O5S, charge 1; SMILES C[S+](CC[C@H]([NH3+])C(=O)[O-])C[C@H]1O[C@@H](n2cnc3c(N)ncnc32)[C@H](O)[C@@H]1O
Right side:
- tylosin [tylosin(1+)]: CHEBI:77047; formula C46H78NO17, charge 1; SMILES CC[C@H]1OC(=O)C[C@@H](O)[C@H](C)[C@@H](O[C@@H]2O[C@H](C)[C@@H](O[C@H]3C[C@@](C)(O)[C@@H](O)[C@H](C)O3)[C@H]([NH+](C)C)[C@H]2O)[C@@H](CC=O)C[C@@H](C)C(=O)/C=C/C(C)=C/[C@@H]1CO[C@@H]1O[C@H](C)[C@@H](O)[C@@H](OC)[C@H]1OC
- S-adenosyl-L-homocysteine [S-adenosyl-L-homocysteine zwitterion]: CHEBI:57856; formula C14H20N6O5S, charge 0; SMILES Nc1ncnc2c1ncn2[C@@H]1O[C@H](CSCC[C@H]([NH3+])C(=O)[O-])[C@@H](O)[C@H]1O
- H(+) [hydron]: CHEBI:15378; formula H, charge 1; SMILES [H+]
Reaction SMILES (left to right): CC[C@H]1OC(=O)C[C@@H](O)[C@H](C)[C@@H](O[C@@H]2O[C@H](C)[C@@H](O[C@H]3C[C@@](C)(O)[C@@H](O)[C@H](C)O3)[C@H]([NH+](C)C)[C@H]2O)[C@@H](CC=O)C[C@@H](C)C(=O)/C=C/C(C)=C/[C@@H]1CO[C@@H]1O[C@H](C)[C@@H](O)[C@@H](O)[C@H]1OC.C[S+](CC[C@H]([NH3+])C(=O)[O-])C[C@H]1O[C@@H](N2C=NC3=C2N=CN=C3N)[C@H](O)[C@@H]1O>>CC[C@H]1OC(=O)C[C@@H](O)[C@H](C)[C@@H](O[C@@H]2O[C@H](C)[C@@H](O[C@H]3C[C@@](C)(O)[C@@H](O)[C@H](C)O3)[C@H]([NH+](C)C)[C@H]2O)[C@@H](CC=O)C[C@@H](C)C(=O)/C=C/C(C)=C/[C@@H]1CO[C@@H]1O[C@H](C)[C@@H](O)[C@@H](OC)[C@H]1OC.NC1=NC=NC2=C1N=CN2[C@@H]1O[C@H](CSCC[C@H]([NH3+])C(=O)[O-])[C@@H](O)[C@H]1O.[H+]
Status: approved, chemically balanced.
Gene Ontology function: GO:0030769 macrocin O-methyltransferase activity
Cross-references: MetaCyc MACROCIN-O-METHYLTRANSFERASE-RXN; KEGG R02858

Enzymes curated in Swiss-Prot (1 proteins, 1 organisms):
- Streptomyces fradiae (Streptomyces roseoflavus): tylF, Macrocin O-methyltransferase (Q9S4D5; experimental; PMID:3170601, PMID:3479787)

Literature: PMID:3170601, PMID:3479787, PMID:3170602
